RHEA:10324: L-glycol dehydrogenase

Enzyme classification: EC 1.1.1.185, L-glycol dehydrogenase
Equation: an L-glycol + NADP(+) = a 2-hydroxycarbonyl + NADPH + H(+)
Left side:
- an L-glycol [L-glycol]: CHEBI:27636; formula C2H5O2R, charge 0; SMILES [1*][C@@H](O)CO
- NADP(+) [NADP(3−)]: CHEBI:58349; formula C21H25N7O17P3, charge -3; SMILES NC(=O)c1ccc[n+]([C@@H]2O[C@H](COP(=O)([O-])OP(=O)([O-])OC[C@H]3O[C@@H](n4cnc5c(N)ncnc54)[C@H](OP(=O)([O-])[O-])[C@@H]3O)[C@@H](O)[C@H]2O)c1
Right side:
- a 2-hydroxycarbonyl [2-hydroxycarbonyl compound]: CHEBI:52501; formula C2H3O2R, charge 0; SMILES [1*]C(=O)CO
- NADPH [NADPH(4−)]: CHEBI:57783; formula C21H26N7O17P3, charge -4; SMILES NC(=O)C1=CN([C@@H]2O[C@H](COP(=O)([O-])OP(=O)([O-])OC[C@H]3O[C@@H](n4cnc5c(N)ncnc54)[C@H](OP(=O)([O-])[O-])[C@@H]3O)[C@@H](O)[C@H]2O)C=CC1
- H(+) [hydron]: CHEBI:15378; formula H, charge 1; SMILES [H+]
Reaction SMILES (left to right): [1*][C@@H](O)CO.NC(=O)C1=CC=C[N+]([C@@H]2O[C@H](COP(=O)([O-])OP(=O)([O-])OC[C@H]3O[C@@H](N4C=NC5=C4N=CN=C5N)[C@H](OP(=O)([O-])[O-])[C@@H]3O)[C@@H](O)[C@H]2O)=C1>>[1*]C(=O)CO.NC(=O)C1=CN([C@@H]2O[C@H](COP(=O)([O-])OP(=O)([O-])OC[C@H]3O[C@@H](N4C=NC5=C4N=CN=C5N)[C@H](OP(=O)([O-])[O-])[C@@H]3O)[C@@H](O)[C@H]2O)C=CC1.[H+]
Status: approved, chemically balanced.
Cross-references: MetaCyc L-GLYCOL-DEHYDROGENASE-RXN; KEGG R03585

Literature: PMID:7018582
